Relations of Homo sapiens BCL2L2-PABPN1 in Comparative Toxicogenomics Database, through Pathway Commons

BCL2L2-PABPN1 is affected by 4,4'-sulfonyldiphenol [PMID 31601247]; Delta(9)-tetrahydrocannabinol [PMID 29691375]; iron dichloride [PMID 35984750].